erythrose 4-phosphate dehydrogenase (D-erythrose-4-phosphate dehydrogenase, epd, UniProt P0A9B6)

Organism: Escherichia coli K-12
EC: 1.2.1.72
Copies in the complex: 4

Reactions catalysed
D-Erythrose 4-phosphate + NAD + Water => NADH + Hydrogen Ion + 4-Phospho-D-erythronate
D-Erythrose 4-phosphate + NAD + Water => 4-Phospho-D-erythronate + NADH + 2 Hydrogen Ion

Function
Involved in erythrose-4-phosphate dehydrogenase activity. Catalyzes the NAD-dependent conversion of D-erythrose 4- phosphate to 4-phosphoerythronate.